Caption: Changes in the metabolic pathways of young and old leaves in the two soybean genotypes. Suggested changes in the metabolic network in soybean seedlings under LN-stress conditions based on a partial least square-discriminant analysis (PLS-DA). (a) pathway of young leaves; (b) pathway of old leaves. C, cultivar soybean; W, wild soybean; CK, control treatment; LN, low-nitrogen stress
Paper: Physiological and metabolomics analyses of young and old leaves from wild and cultivated soybean seedlings under low-nitrogen conditions. Yuan Liu, et al. BMC Plant Biol. 2019;19:389. PMC6731624, F4
Pathway figure: Changes in the metabolic pathways of young and old leaves in the two soybean genotypes
